MNXR169655: reaction in the MetaNetX namespace

Reaction: L-methionyl-[protein] + a quinone + H2O = L-methionyl-(S)-S-oxide-[protein] + a quinol
Not balanced or not checked.
Compounds:
- L-methionyl-[protein] (MNXM1090455; rheaG:12313)
- a quinone (MNXM740099; chebi:132124), C6O2*4, charge 0, SMILES [*]C1=C([*])C(=O)C([*])=C([*])C1=O
- H2O (WATER; mnx:WATER), H2O, charge 0, SMILES [H]O[H]
- L-methionyl-(S)-S-oxide-[protein] (MNXM1090457; rheaG:12315)
- a quinol (MNXM56807; chebi:24646), C6H2O2*4, charge 0, SMILES [*]C1=C([*])C(O)=C([*])C([*])=C1O

The same reaction in each source database:
- Rhea 51292: L-methionyl-[protein] + a quinone + H2O = L-methionyl-(S)-S-oxide-[protein] + a quinol
